L-isoleucine biosynthesis in Salmonella agona (strain SL483)

Class: Amino-acid biosynthesis

Sub-pathway: L-isoleucine from 2-oxobutanoate
Step 2 of 4: Ketol-acid reductoisomerase (NADP(+)), gene ilvC (SeAg_B4134), UniProt B5EZ33, EC 1.1.1.86
  (2R)-2,3-dihydroxy-3-methylbutanoate + NADP(+) = (2S)-2-acetolactate + NADPH + H(+) [RHEA:22068]
  (2R,3R)-2,3-dihydroxy-3-methylpentanoate + NADP(+) = (S)-2-ethyl-2-hydroxy-3-oxobutanoate + NADPH + H(+) [RHEA:13493]
  Cofactors: Mg(2+)
  Function: Involved in the biosynthesis of branched-chain amino acids (BCAA). Catalyzes an alkyl-migration followed by a ketol-acid reduction of (S)-2-acetolactate (S2AL) to yield (R)-2,3-dihydroxy-isovalerate. In the isomerase reaction, S2AL is rearranged via a Mg-dependent methyl migration to produce 3-hydroxy-3-methyl-2-ketobutyrate (HMKB). In the reductase reaction, this 2-ketoacid undergoes a metal-dependent reduction by NADPH to yield (R)-2,3-dihydroxy-isovalerate.
  Evidence for the pathway: by sequence model
Step 3 of 4: Dihydroxy-acid dehydratase, gene ilvD (SeAg_B4129), UniProt B5EZ28, EC 4.2.1.9
  (2R)-2,3-dihydroxy-3-methylbutanoate => 3-methyl-2-oxobutanoate + H2O [RHEA:24809]
  (2R,3R)-2,3-dihydroxy-3-methylpentanoate => (S)-3-methyl-2-oxopentanoate + H2O [RHEA:27694]
  Cofactors: [2Fe-2S] cluster, Mg(2+)
  Evidence for the pathway: by sequence model
